MNXR130421: orotate phosphoribosyltransferase

Reaction: 5-phospho-alpha-D-ribose 1-diphosphate + 5-fluoroorotate = diphosphate + 5-Fluoro-orotidine 5'-phosphate
Not balanced or not checked.
Compounds:
- 5-phospho-alpha-D-ribose 1-diphosphate (MNXM1104453; chebi:58017), C5H8O14P3, charge -5, SMILES O=P([O-])([O-])OC[C@H]1O[C@H](OP(=O)([O-])OP(=O)([O-])[O-])[C@H](O)[C@@H]1O
- 5-fluoroorotate (MNXM1368357; metacycM:CPD-22692), C5H2FN2O4, charge -1, SMILES O=C1NC(=O)C(F)=C(C(=O)[O-])N1
- diphosphate (MNXM11; chebi:33019), HO7P2, charge -3, SMILES [H]OP(=O)([O-])OP(=O)([O-])[O-]
- 5-Fluoro-orotidine 5'-phosphate (MNXM166545; sabiorkM:26412)
EC numbers: 2.4.2.10 (orotate phosphoribosyltransferase)

The same reaction in each source database:
- SABIO-RK 11331: 5-Phospho-alpha-D-ribose 1-diphosphate + 5-Fluoroorotate = Diphosphate + 5-Fluoro-orotidine 5'-phosphate
